Proposed pathways for promotion (A) and progression genes (B) influenced by TLR4
Transcriptomic analysis of pathways regulated by toll-like receptor 4 in a murine model of chronic pulmonary inflammation and carcinogenesis. Alison K Bauer, et al. Mol Cancer. 2009;8:107-107. PMC2785769, Figure 7

Proposed pathways for promotion (A) and progression genes (B) influenced by TLR4. A. Promotion genes primarily signal through or are involved in EGFR signaling which may lead to cell growth and eventual tumor development. Thus, the EGFR pathway may drive the proliferative response in mice deficient in Tlr4 and concurrently inhibit communication between cells (Gja1), thus providing a growth advantage. References for gene interactions not described in text: Ran, []; Myc, []; Hmag1, []; Tnc, []; Mina, [], Timp2 []. Symbols: red, genes increased in BALBLps-d mice 1 day Protocol 1; blue, genes decreased in BALBLps-d mice 1 day Protocol; green, genes increased in BALB mice 1 day Protocol 1. B. During progression, the combination of inflammation observed in BALBLps-d mice in concert with up-regulation of these and other immune response genes, the many inflammation and immune response genes that were down regulated in BALB mice, and the additional contribution of cell growth genes (e.g. SPP1; [], MCP-1; [], supports a role of TLR4 in protection against lung tumor progression. Symbols: red, genes increased in BALBLps-dtumors; blue, genes decreased in BALB tumors; green, genes increased in BALB tumors; grey, protein changes in uninvolved tissue from the BALBLps-d mice. *Also decreased in BALB uninvolved tissue; **Also increased in BALBLps-d uninvolved tissue. Abbreviations: Ccr2, chemokine (C-C motif) receptor 1; Chst1, carbohydrate sulfotransferase 1, Cxcl2, chemokine (C-X-C motif) ligand 2; Enpp2, ectonucleotide phosphodiesterase 2; Il1rn, interleukin 1 receptor antagonist; S100a8, S100 calcium binding protein A8; Timp2, tissue inhibitor of metalloproteinases; Utrn, utrophin.

Possible Homo sapiens genes, matched automatically to the figure's text: TLR4, AREG, EREG, SPP1, HBEGF, RAN, TNC, EGFR, TIMP2, GJA1, MYC, HMGA1, CCL5, CCR2, UTRN, CHST1, S100A8, CXCL2, PTHLH, ARG1, ODC1
